EC 1.17.98.2: bacteriochlorophyllide c C-7(1)-hydroxylase

Reaction catalysed:
- a bacteriochlorophyllide c + 2 S-adenosyl-L-methionine + H2O = a bacteriochlorophyllide e + 2 5'-deoxyadenosine + 2 L-methionine + 2 H(+)
Comments:
- The enzyme, found in green sulfur bacteria (Chlorobiaceae), is a radical S-adenosyl-L-methionine (AdoMet) enzyme.
- It catalyzes two consecutive hydroxylation reactions of the C-7 methyl group of bacteriochlorophyllide c to form a geminal diol intermediate that spontaneously dehydrates to produce the formyl group of bacteriochlorophyllide e.
Class: Oxidoreductases (EC 1.-.-.-) > Acting on CH or CH2 groups (EC 1.17.-.-) > With other, known, acceptors (EC 1.17.98.-)
Rhea reactions: a bacteriochlorophyllide c + 2 S-adenosyl-L-methionine + H2O = a bacteriochlorophyllide e + 2 5'-deoxyadenosine + 2 L-methionine + 2 H(+) (RHEA:52252); a bacteriochlorophyllide d + 2 S-adenosyl-L-methionine + H2O = a bacteriochlorophyllide f + 2 5'-deoxyadenosine + 2 L-methionine + 2 H(+) (RHEA:55812)
Cofactors recorded on its proteins: [4Fe-4S] cluster (1)
Pathways recorded on its proteins:
- Porphyrin-containing compound metabolism; bacteriochlorophyll biosynthesis (1)

Swiss-Prot proteins (1 in 1 organisms):
- Chlorobaculum limnaeum: bciD (N0DKX5)
